cg1486 regulon
Corynebacterium glutamicum ATCC 13032, CoryneRegNet 7

Repressed targets (9):
Operon starting at cg1487
  - leuC (cg1487): site catatagtgaga, experimental, PMID 17259312
  - leuD (cg1488): experimental, PMID 17259312
Operon starting at cg3359
  - trpG (cg3360): experimental, PMID 17259312
  - trpCF (cg3362): experimental, PMID 17259312
  - trpB (cg3363): experimental, PMID 17259312
  - trpE (cg3359): site cacatagtggga, experimental, PMID 17259312
  - trpD (cg3361): experimental, PMID 17259312
  - trpA (cg3364): experimental, PMID 17259312
- leuB (cg1453): site catatagtgaga, experimental, PMID 17259312
